Organism: Pseudomonas aeruginosa PAO1
Location: Cytoplasm
General function: Involved in sulfurtransferase activity
Specific function: Catalyzes the 2-thiolation of uridine at the wobble position (U34) of tRNA(Lys), tRNA(Glu) and tRNA(Gln), leading to the formation of s(2)U34, the first step of tRNA-mnm(5)s(2)U34 synthesis. Sulfur is provided by iscS, via a sulfur-relay system. Binds ATP and its substrate tRNAs

Reactions
a tRNA uridine34 + a [TusE sulfur carrier protein]-S-sulfanylcysteine + Adenosine triphosphate => a tRNA 2-thiouridine34 + a [TusE sulfur carrier protein]-L-cysteine + Adenosine monophosphate + Pyrophosphate

Metabolites
Adenosine monophosphate; Adenosine triphosphate; Pyrophosphate

Gene Ontology
Component: cell part; cytoplasm; intracellular part
Function: catalytic activity; transferase activity
Process: cellular macromolecule metabolic process; macromolecule metabolic process; metabolic process; ncRNA metabolic process; RNA metabolic process; tRNA metabolic process; tRNA processing

Protein: tRNA-specific 2-thiouridylase mnmA (mnmA, PA2626)